Relations of Homo sapiens FBXO25 in PhosphoSitePlus, through Pathway Commons

FBXO25 has its phosphorylation controlled by PRKCD [PMID 25419709].